UTP and CTP dephosphorylation I (MetaCyc pathway; reactions matched in BKMS-react)

1. ATP + UTP + L-Glutamine + H2O <=> ADP + Orthophosphate + CTP + L-Glutamate
   enzyme: CTP synthase (glutamine hydrolysing) (EC 6.3.4.2) [Homo sapiens CTPS1, CTPS2; Mus musculus Ctps1, Ctps2; Saccharomyces cerevisiae S288C URA7, URA8; Escherichia coli K-12 pyrG; Bacillus subtilis subsp. subtilis str. 168 pyrG]
   note: two-step reaction (see R00256+R00571); natural substrates
   ids: KEGG R00573; MetaCyc CTPSYN-RXN; SABIO-RK 459; BRENDA BR48389
2. UTP + H2O + H+/in = UDP + phosphate + H+/out
   enzyme: acid phosphatase (EC 3.1.3.2) [Homo sapiens ACP7, ACP5, ACP1, ACP2, ACP3; Mus musculus Acp7, Acp5, Acp1, Acp2, Acp3; Saccharomyces cerevisiae S288C PHO3, PHO5, PHO11, PHO12, DIA3, LTP1; Escherichia coli K-12 aphA; Arabidopsis thaliana PAP10, PAP11, PAP12, PAP13, PAP15, PAP17, PAP18, PAP19, PAP20, PAP21, PAP22, PAP23]; 5'-nucleotidase (EC 3.1.3.5) [Homo sapiens NT5C1A, NT5C1B, NT5C3A, NT5C3B, NT5C2, NT5E, ACP3; Mus musculus Nt5c1a, Nt5c1b, Nt5c3a, Nt5c3b, Nt5c2, Nt5e, Acp3; Saccharomyces cerevisiae S288C SMN1; Escherichia coli K-12 nagD, surE, ushA, yjjG, yrfG; Bacillus subtilis subsp. subtilis str. 168 yfkN, suhB, yutF]; 3-phytase (EC 3.1.3.8) [Bacillus subtilis subsp. subtilis str. 168 phy]; nucleoside-triphosphate phosphatase (EC 3.6.1.15) [Homo sapiens SMPDL3A, DDX20, ENTPD4, ENTPD7, NTPCR; Mus musculus Smpdl3a, Ddx20, Entpd4, Entpd7, Ntpcr; Bacillus subtilis subsp. subtilis str. 168 ygaC]; thiamine-triphosphatase (EC 3.6.1.28) [Homo sapiens THTPA; Mus musculus Thtpa]; thymidine-triphosphatase (EC 3.6.1.39); UDP-sugar diphosphatase (EC 3.6.1.45) [Escherichia coli K-12 ushA]; apyrase (EC 3.6.1.5) [Homo sapiens ENTPD1, ENTPD2, ENTPD3, ENTPD8; Mus musculus Entpd1, Entpd2, Entpd3, Entpd8; Saccharomyces cerevisiae S288C YND1; Arabidopsis thaliana APY1, APY2, APY3, APY4, APY5, APY6, APY7]; nucleoside diphosphate phosphatase (EC 3.6.1.6) [Homo sapiens CANT1, ENTPD4, ENTPD5, ENTPD6; Mus musculus Cant1, Entpd4, Entpd5, Entpd6; Bacillus subtilis subsp. subtilis str. 168 ygaC]; nucleotide diphosphatase (EC 3.6.1.9) [Homo sapiens ASMTL, ENPP1, ENPP3, NUDT15; Mus musculus Enpp1, Enpp3, Nudt15; Saccharomyces cerevisiae S288C NPP1, NPP2, YOR111W; Escherichia coli K-12 yhdE, nudI; Bacillus subtilis subsp. subtilis str. 168 maf]; ATP-independent RNA helicase (EC 3.6.1.B17); RNA helicase (EC 3.6.4.13) [Homo sapiens AQR, DDX19A, DDX19B, DDX10, DDX17, DDX18, DDX1, DDX20, DDX21, DDX23, DDX24, DDX25; Mus musculus Aqr, Ddx19a, Ddx10, Ddx17, Ddx18, Ddx1, Ddx20, Ddx21, Ddx24, Ddx25, Ddx27, Ddx28; Saccharomyces cerevisiae S288C SLH1, BRR2, DBP10, DBP1, DBP2, DBP3, HCA4, DBP5, DBP6, DBP7, DBP8, DBP9; Escherichia coli K-12 dbpA, deaD, hrpA, hrpB, rhlB, rhlE, srmB; Arabidopsis thaliana At2g47680, At3g62310, At1g27900, At3g26560, MEE29, At4g16680, At4g18465, At4g01020, At5g10370, FAS4, At2g35920, At1g48650; Bacillus subtilis subsp. subtilis str. 168 cshA, cshB, dbpA, yfmL]; chaperonin ATPase (protein-folding, protecting from aggregation, protein stabilizing) (EC 3.6.4.B10); archaeal flagellar ATPase (EC 3.6.4.B6); DNA 5'-3' helicase (EC 5.6.2.3) [Homo sapiens DDX11, DNA2, ERCC2, BRIP1, HELB, TWNK, PIF1, UPF1, SETX, IGHMBP2, ZGRF1; Mus musculus Ddx11, Dna2, Ercc2, Brip1, Helb, Twnk, Pif1, Upf1, Setx, Ighmbp2, Zgrf1; Saccharomyces cerevisiae S288C CHL1, DNA2, HCS1, PIF1, RAD3, NAM7, RRM3, SEN1; Escherichia coli K-12 dinG, dnaB, recD, traI, yoaA; Arabidopsis thaliana XPD, JHS1, UPF1, At1g30680; Bacillus subtilis subsp. subtilis str. 168 dnaC, recD2, ypvA]; DNA 3'-5' helicase (EC 5.6.2.4) [Homo sapiens ASCC3, BLM, POLQ, ERCC3, FBH1, HELQ, HFM1, MCM8, MCM9, RECQL, RECQL4, RECQL5; Mus musculus Ascc3, Blm, Ercc3, Fbh1, Helq, Hfm1, Mcm8, Mcm9, Recql, Recql4, Recql5, Wrn; Saccharomyces cerevisiae S288C HFM1, HMI1, HRQ1, MPH1, SSL2, SGS1, SRS2; Escherichia coli K-12 helD, lhr, priA, recB, recG, recQ, rep, uvrD; Arabidopsis thaliana MCM8, MCM9, MER3, RECG1, RECQL2, RECQL1, RECQL3, RECQL4A, RECQL4B, RECQL5, RECQSIM, SRS2; Bacillus subtilis subsp. subtilis str. 168 addA, mrfA, pcrA, priA, recG, recQ, recS, yjcD]; P-type H+-exporting transporter (EC 7.1.2.1) [Saccharomyces cerevisiae S288C PMA1, PMA2; Arabidopsis thaliana AHA10, AHA11, AHA1, AHA2, AHA3, AHA4, AHA5, AHA6, AHA7, AHA8, AHA9]; H+-transporting two-sector ATPase (EC 7.1.2.2) [Homo sapiens ATP5F1B, ATP6V1A; Mus musculus Atp5f1b, Atp6v1a; Saccharomyces cerevisiae S288C ATP2, VMA1; Escherichia coli K-12 atpA, atpD, fliI; Arabidopsis thaliana atpA, At5g08670, At5g08690, At5g08680, atpB, VHA-A, YMF19; Bacillus subtilis subsp. subtilis str. 168 atpA, atpD, fliI]; ABC-type xenobiotic transporter (EC 7.6.2.2) [Homo sapiens ABCA3, ABCB5, ABCG2, ABCB1, ABCC1, ABCC2, ABCC3, ABCC4, ABCC5, ABCC10, ABCC11, RALBP1; Mus musculus Abca3, Abcb5, Abcg2, Abcb1a, Abcb1b, Abcc1, Abcc2, Abcc3, Abcc4, Abcc5, Abcc10, Ralbp1; Escherichia coli K-12 mdlA, mdlB; Arabidopsis thaliana ABCC10, ABCC11, ABCC12, ABCC13, ABCC14, ABCC15, ABCC1, ABCC2, ABCC3, ABCC4, ABCC5, ABCC6]
   note: natural substrates
   ids: KEGG R00159; MetaCyc RXN-12196; SABIO-RK 200; BRENDA BS141412
3. CTP + H2O + H+/in = CDP + phosphate + H+/out
   enzyme: nucleoside-triphosphate phosphatase (EC 3.6.1.15) [Homo sapiens SMPDL3A, DDX20, ENTPD4, ENTPD7, NTPCR; Mus musculus Smpdl3a, Ddx20, Entpd4, Entpd7, Ntpcr; Bacillus subtilis subsp. subtilis str. 168 ygaC]; thiamine-triphosphatase (EC 3.6.1.28) [Homo sapiens THTPA; Mus musculus Thtpa]; adenosinetriphosphatase (EC 3.6.1.3); apyrase (EC 3.6.1.5) [Homo sapiens ENTPD1, ENTPD2, ENTPD3, ENTPD8; Mus musculus Entpd1, Entpd2, Entpd3, Entpd8; Saccharomyces cerevisiae S288C YND1; Arabidopsis thaliana APY1, APY2, APY3, APY4, APY5, APY6, APY7]; nucleoside diphosphate phosphatase (EC 3.6.1.6) [Homo sapiens CANT1, ENTPD4, ENTPD5, ENTPD6; Mus musculus Cant1, Entpd4, Entpd5, Entpd6; Bacillus subtilis subsp. subtilis str. 168 ygaC]; nucleotide diphosphatase (EC 3.6.1.9) [Homo sapiens ASMTL, ENPP1, ENPP3, NUDT15; Mus musculus Enpp1, Enpp3, Nudt15; Saccharomyces cerevisiae S288C NPP1, NPP2, YOR111W; Escherichia coli K-12 yhdE, nudI; Bacillus subtilis subsp. subtilis str. 168 maf]; ATP-independent RNA helicase (EC 3.6.1.B17); RNA helicase (EC 3.6.4.13) [Homo sapiens AQR, DDX19A, DDX19B, DDX10, DDX17, DDX18, DDX1, DDX20, DDX21, DDX23, DDX24, DDX25; Mus musculus Aqr, Ddx19a, Ddx10, Ddx17, Ddx18, Ddx1, Ddx20, Ddx21, Ddx24, Ddx25, Ddx27, Ddx28; Saccharomyces cerevisiae S288C SLH1, BRR2, DBP10, DBP1, DBP2, DBP3, HCA4, DBP5, DBP6, DBP7, DBP8, DBP9; Escherichia coli K-12 dbpA, deaD, hrpA, hrpB, rhlB, rhlE, srmB; Arabidopsis thaliana At2g47680, At3g62310, At1g27900, At3g26560, MEE29, At4g16680, At4g18465, At4g01020, At5g10370, FAS4, At2g35920, At1g48650; Bacillus subtilis subsp. subtilis str. 168 cshA, cshB, dbpA, yfmL]; chaperonin ATPase (protein-folding, protecting from aggregation, protein stabilizing) (EC 3.6.4.B10); archaeal flagellar ATPase (EC 3.6.4.B6); proteasome ATPase (EC 5.6.1.5); DNA 5'-3' helicase (EC 5.6.2.3) [Homo sapiens DDX11, DNA2, ERCC2, BRIP1, HELB, TWNK, PIF1, UPF1, SETX, IGHMBP2, ZGRF1; Mus musculus Ddx11, Dna2, Ercc2, Brip1, Helb, Twnk, Pif1, Upf1, Setx, Ighmbp2, Zgrf1; Saccharomyces cerevisiae S288C CHL1, DNA2, HCS1, PIF1, RAD3, NAM7, RRM3, SEN1; Escherichia coli K-12 dinG, dnaB, recD, traI, yoaA; Arabidopsis thaliana XPD, JHS1, UPF1, At1g30680; Bacillus subtilis subsp. subtilis str. 168 dnaC, recD2, ypvA]; DNA 3'-5' helicase (EC 5.6.2.4) [Homo sapiens ASCC3, BLM, POLQ, ERCC3, FBH1, HELQ, HFM1, MCM8, MCM9, RECQL, RECQL4, RECQL5; Mus musculus Ascc3, Blm, Ercc3, Fbh1, Helq, Hfm1, Mcm8, Mcm9, Recql, Recql4, Recql5, Wrn; Saccharomyces cerevisiae S288C HFM1, HMI1, HRQ1, MPH1, SSL2, SGS1, SRS2; Escherichia coli K-12 helD, lhr, priA, recB, recG, recQ, rep, uvrD; Arabidopsis thaliana MCM8, MCM9, MER3, RECG1, RECQL2, RECQL1, RECQL3, RECQL4A, RECQL4B, RECQL5, RECQSIM, SRS2; Bacillus subtilis subsp. subtilis str. 168 addA, mrfA, pcrA, priA, recG, recQ, recS, yjcD]; H+-transporting two-sector ATPase (EC 7.1.2.2) [Homo sapiens ATP5F1B, ATP6V1A; Mus musculus Atp5f1b, Atp6v1a; Saccharomyces cerevisiae S288C ATP2, VMA1; Escherichia coli K-12 atpA, atpD, fliI; Arabidopsis thaliana atpA, At5g08670, At5g08690, At5g08680, atpB, VHA-A, YMF19; Bacillus subtilis subsp. subtilis str. 168 atpA, atpD, fliI]; ABC-type xenobiotic transporter (EC 7.6.2.2) [Homo sapiens ABCA3, ABCB5, ABCG2, ABCB1, ABCC1, ABCC2, ABCC3, ABCC4, ABCC5, ABCC10, ABCC11, RALBP1; Mus musculus Abca3, Abcb5, Abcg2, Abcb1a, Abcb1b, Abcc1, Abcc2, Abcc3, Abcc4, Abcc5, Abcc10, Ralbp1; Escherichia coli K-12 mdlA, mdlB; Arabidopsis thaliana ABCC10, ABCC11, ABCC12, ABCC13, ABCC14, ABCC15, ABCC1, ABCC2, ABCC3, ABCC4, ABCC5, ABCC6]; acid phosphatase (EC 3.1.3.2) [Homo sapiens ACP7, ACP5, ACP1, ACP2, ACP3; Mus musculus Acp7, Acp5, Acp1, Acp2, Acp3; Saccharomyces cerevisiae S288C PHO3, PHO5, PHO11, PHO12, DIA3, LTP1; Escherichia coli K-12 aphA; Arabidopsis thaliana PAP10, PAP11, PAP12, PAP13, PAP15, PAP17, PAP18, PAP19, PAP20, PAP21, PAP22, PAP23]; 5'-nucleotidase (EC 3.1.3.5) [Homo sapiens NT5C1A, NT5C1B, NT5C3A, NT5C3B, NT5C2, NT5E, ACP3; Mus musculus Nt5c1a, Nt5c1b, Nt5c3a, Nt5c3b, Nt5c2, Nt5e, Acp3; Saccharomyces cerevisiae S288C SMN1; Escherichia coli K-12 nagD, surE, ushA, yjjG, yrfG; Bacillus subtilis subsp. subtilis str. 168 yfkN, suhB, yutF]; 3-phytase (EC 3.1.3.8) [Bacillus subtilis subsp. subtilis str. 168 phy]; 2',3'-cyclic-nucleotide 2'-phosphodiesterase (EC 3.1.4.16) [Escherichia coli K-12 cpdB; Bacillus subtilis subsp. subtilis str. 168 yfkN, ymdB]; 2',3'-cyclic-nucleotide 3'-phosphodiesterase (EC 3.1.4.37) [Homo sapiens CNP; Mus musculus Cnp; Saccharomyces cerevisiae S288C CPD1; Arabidopsis thaliana At4g18930]
   note: natural substrates
   ids: KEGG R00569; MetaCyc RXN-12195; SABIO-RK 209; BRENDA BS141413
4. uridine 5'-phosphate + H2O = uridine + phosphate
   enzyme:  (EC 3.1.3); alkaline phosphatase (EC 3.1.3.1) [Homo sapiens ALPP, ALPI, ALPG, ALPL; Mus musculus Iap, Alpg, Alpl; Saccharomyces cerevisiae S288C PHO8; Escherichia coli K-12 phoA; Bacillus subtilis subsp. subtilis str. 168 phoB, phoA, phoD]; acid phosphatase (EC 3.1.3.2) [Homo sapiens ACP7, ACP5, ACP1, ACP2, ACP3; Mus musculus Acp7, Acp5, Acp1, Acp2, Acp3; Saccharomyces cerevisiae S288C PHO3, PHO5, PHO11, PHO12, DIA3, LTP1; Escherichia coli K-12 aphA; Arabidopsis thaliana PAP10, PAP11, PAP12, PAP13, PAP15, PAP17, PAP18, PAP19, PAP20, PAP21, PAP22, PAP23]; inositol-phosphate phosphatase (EC 3.1.3.25) [Homo sapiens IMPA1, IMPA2; Mus musculus Impa1, Impa2; Saccharomyces cerevisiae S288C INM1, INM2; Escherichia coli K-12 suhB; Arabidopsis thaliana HISN7, IMPL1, VTC4; Bacillus subtilis subsp. subtilis str. 168 suhB]; 5'-nucleotidase (EC 3.1.3.5) [Homo sapiens NT5C1A, NT5C1B, NT5C3A, NT5C3B, NT5C2, NT5E, ACP3; Mus musculus Nt5c1a, Nt5c1b, Nt5c3a, Nt5c3b, Nt5c2, Nt5e, Acp3; Saccharomyces cerevisiae S288C SMN1; Escherichia coli K-12 nagD, surE, ushA, yjjG, yrfG; Bacillus subtilis subsp. subtilis str. 168 yfkN, suhB, yutF]; 5'-deoxynucleotidase (EC 3.1.3.89) [Homo sapiens NT5C1A, NT5E, HDDC2; Mus musculus Nt5c1a, Nt5e, Hddc2; Saccharomyces cerevisiae S288C YBR242W, YGK1; Escherichia coli K-12 yfbR]; 7-methylguanosine nucleotidase (EC 3.1.3.91) [Homo sapiens NT5C3A, NT5C3B, NT5E; Mus musculus Nt5c3a, Nt5c3b, Nt5e; Saccharomyces cerevisiae S288C SMN1]; 2',3'-cyclic-nucleotide 2'-phosphodiesterase (EC 3.1.4.16) [Escherichia coli K-12 cpdB; Bacillus subtilis subsp. subtilis str. 168 yfkN, ymdB]; nucleotide diphosphatase (EC 3.6.1.9) [Homo sapiens ASMTL, ENPP1, ENPP3, NUDT15; Mus musculus Enpp1, Enpp3, Nudt15; Saccharomyces cerevisiae S288C NPP1, NPP2, YOR111W; Escherichia coli K-12 yhdE, nudI; Bacillus subtilis subsp. subtilis str. 168 maf]
   note: natural substrates
   ids: KEGG R00963; MetaCyc RXN-14025; SABIO-RK 210; BRENDA BS382924
5. UDP + H2O = UMP + phosphate
   enzyme: nucleoside-triphosphate phosphatase (EC 3.6.1.15) [Homo sapiens SMPDL3A, DDX20, ENTPD4, ENTPD7, NTPCR; Mus musculus Smpdl3a, Ddx20, Entpd4, Entpd7, Ntpcr; Bacillus subtilis subsp. subtilis str. 168 ygaC]; NAD+ diphosphatase (EC 3.6.1.22) [Homo sapiens FLAD1, NUDT12, NUDT13, NUDT6; Mus musculus Flad1, Nudt12, Nudt13, Nudt6; Saccharomyces cerevisiae S288C NPY1; Escherichia coli K-12 nudC; Arabidopsis thaliana NUDT10, NUDT19, NUDT1, NUDT2, NUDT4, NUDT6, NUDT7]; guanosine-diphosphatase (EC 3.6.1.42) [Homo sapiens ENTPD4; Mus musculus Entpd4; Saccharomyces cerevisiae S288C GDA1]; apyrase (EC 3.6.1.5) [Homo sapiens ENTPD1, ENTPD2, ENTPD3, ENTPD8; Mus musculus Entpd1, Entpd2, Entpd3, Entpd8; Saccharomyces cerevisiae S288C YND1; Arabidopsis thaliana APY1, APY2, APY3, APY4, APY5, APY6, APY7]; nucleoside diphosphate phosphatase (EC 3.6.1.6) [Homo sapiens CANT1, ENTPD4, ENTPD5, ENTPD6; Mus musculus Cant1, Entpd4, Entpd5, Entpd6; Bacillus subtilis subsp. subtilis str. 168 ygaC]; nucleotide diphosphatase (EC 3.6.1.9) [Homo sapiens ASMTL, ENPP1, ENPP3, NUDT15; Mus musculus Enpp1, Enpp3, Nudt15; Saccharomyces cerevisiae S288C NPP1, NPP2, YOR111W; Escherichia coli K-12 yhdE, nudI; Bacillus subtilis subsp. subtilis str. 168 maf]; acid phosphatase (EC 3.1.3.2) [Homo sapiens ACP7, ACP5, ACP1, ACP2, ACP3; Mus musculus Acp7, Acp5, Acp1, Acp2, Acp3; Saccharomyces cerevisiae S288C PHO3, PHO5, PHO11, PHO12, DIA3, LTP1; Escherichia coli K-12 aphA; Arabidopsis thaliana PAP10, PAP11, PAP12, PAP13, PAP15, PAP17, PAP18, PAP19, PAP20, PAP21, PAP22, PAP23]
   note: natural substrates
   ids: KEGG R00155; MetaCyc RXN-12197; SABIO-RK 444; BRENDA BS141286
6. CDP + H2O = CMP + phosphate
   enzyme: nucleoside-triphosphate phosphatase (EC 3.6.1.15) [Homo sapiens SMPDL3A, DDX20, ENTPD4, ENTPD7, NTPCR; Mus musculus Smpdl3a, Ddx20, Entpd4, Entpd7, Ntpcr; Bacillus subtilis subsp. subtilis str. 168 ygaC]; apyrase (EC 3.6.1.5) [Homo sapiens ENTPD1, ENTPD2, ENTPD3, ENTPD8; Mus musculus Entpd1, Entpd2, Entpd3, Entpd8; Saccharomyces cerevisiae S288C YND1; Arabidopsis thaliana APY1, APY2, APY3, APY4, APY5, APY6, APY7]; nucleoside diphosphate phosphatase (EC 3.6.1.6) [Homo sapiens CANT1, ENTPD4, ENTPD5, ENTPD6; Mus musculus Cant1, Entpd4, Entpd5, Entpd6; Bacillus subtilis subsp. subtilis str. 168 ygaC]; nucleotide diphosphatase (EC 3.6.1.9) [Homo sapiens ASMTL, ENPP1, ENPP3, NUDT15; Mus musculus Enpp1, Enpp3, Nudt15; Saccharomyces cerevisiae S288C NPP1, NPP2, YOR111W; Escherichia coli K-12 yhdE, nudI; Bacillus subtilis subsp. subtilis str. 168 maf]; acid phosphatase (EC 3.1.3.2) [Homo sapiens ACP7, ACP5, ACP1, ACP2, ACP3; Mus musculus Acp7, Acp5, Acp1, Acp2, Acp3; Saccharomyces cerevisiae S288C PHO3, PHO5, PHO11, PHO12, DIA3, LTP1; Escherichia coli K-12 aphA; Arabidopsis thaliana PAP10, PAP11, PAP12, PAP13, PAP15, PAP17, PAP18, PAP19, PAP20, PAP21, PAP22, PAP23]; 2',3'-cyclic-nucleotide 2'-phosphodiesterase (EC 3.1.4.16) [Escherichia coli K-12 cpdB; Bacillus subtilis subsp. subtilis str. 168 yfkN, ymdB]; 2',3'-cyclic-nucleotide 3'-phosphodiesterase (EC 3.1.4.37) [Homo sapiens CNP; Mus musculus Cnp; Saccharomyces cerevisiae S288C CPD1; Arabidopsis thaliana At4g18930]
   note: natural substrates
   ids: KEGG R00514; MetaCyc RXN-12198; SABIO-RK 207; BRENDA BS93276
7. CMP + H2O = cytidine + phosphate
   enzyme:  (EC 3.1.3); alkaline phosphatase (EC 3.1.3.1) [Homo sapiens ALPP, ALPI, ALPG, ALPL; Mus musculus Iap, Alpg, Alpl; Saccharomyces cerevisiae S288C PHO8; Escherichia coli K-12 phoA; Bacillus subtilis subsp. subtilis str. 168 phoB, phoA, phoD]; acid phosphatase (EC 3.1.3.2) [Homo sapiens ACP7, ACP5, ACP1, ACP2, ACP3; Mus musculus Acp7, Acp5, Acp1, Acp2, Acp3; Saccharomyces cerevisiae S288C PHO3, PHO5, PHO11, PHO12, DIA3, LTP1; Escherichia coli K-12 aphA; Arabidopsis thaliana PAP10, PAP11, PAP12, PAP13, PAP15, PAP17, PAP18, PAP19, PAP20, PAP21, PAP22, PAP23]; inositol-phosphate phosphatase (EC 3.1.3.25) [Homo sapiens IMPA1, IMPA2; Mus musculus Impa1, Impa2; Saccharomyces cerevisiae S288C INM1, INM2; Escherichia coli K-12 suhB; Arabidopsis thaliana HISN7, IMPL1, VTC4; Bacillus subtilis subsp. subtilis str. 168 suhB]; 5'-nucleotidase (EC 3.1.3.5) [Homo sapiens NT5C1A, NT5C1B, NT5C3A, NT5C3B, NT5C2, NT5E, ACP3; Mus musculus Nt5c1a, Nt5c1b, Nt5c3a, Nt5c3b, Nt5c2, Nt5e, Acp3; Saccharomyces cerevisiae S288C SMN1; Escherichia coli K-12 nagD, surE, ushA, yjjG, yrfG; Bacillus subtilis subsp. subtilis str. 168 yfkN, suhB, yutF]; 7-methylguanosine nucleotidase (EC 3.1.3.91) [Homo sapiens NT5C3A, NT5C3B, NT5E; Mus musculus Nt5c3a, Nt5c3b, Nt5e; Saccharomyces cerevisiae S288C SMN1]
   note: natural substrates
   ids: KEGG R00511; MetaCyc RXN-14026; SABIO-RK 211; BRENDA BR50761
Gene names in square brackets are Swiss-Prot proteins with that EC number.